Transcription factor: ind (intermediate neuroblasts defective)
Species: Drosophila melanogaster
Database: DroID transcription factor to gene interactions

Targets from REDfly-18-JAN-11 (1):
- ind (intermediate neuroblasts defective)
